# ZNF28
Organism: Homo sapiens
Identifier: P17035
Protein name: Zinc finger protein 28

Regulation collected from pathway and interaction resources:
1. E2F4 (Transcription factor E2F4) regulates transcription of ZNF28 [HTRIdb; PMID 17531812]

Intercellular roles and location: intracellular